Fatty acid biosynthesis in Clostridium botulinum (strain Loch Maree / Type A3)

Class: Lipid metabolism

Member: Beta-ketoacyl-[acyl-carrier-protein] synthase III, gene fabH (CLK_3077), UniProt B1KU74, EC 2.3.1.180
  malonyl-[ACP] + acetyl-CoA + H(+) = 3-oxobutanoyl-[ACP] + CO2 + CoA [RHEA:12080]
  Location: Cytoplasm
  Evidence for the pathway: by sequence model
